A KEGG ortholog group

## Functional classification
* KEGG Orthology (KO) > Brite Hierarchies > Protein families: genetic information processing > Transcription factors
* KEGG Orthology (KO) > Brite Hierarchies > Protein families: genetic information processing > DNA repair and recombination proteins
* Enzymes > 2. Transferases > 2.1  Transferring one-carbon groups > 2.1.1  Methyltransferases > 2.1.1.63  methylated-DNA---[protein]-cysteine S-methyltransferase
* Transcription factors > Prokaryotic type > Helix-turn-helix > AraC family
* DNA repair and recombination proteins > Prokaryotic type > SSBR (single strand breaks repair) > Direct repair

Name of this ortholog: AraC family transcriptional regulator, regulatory protein of adaptative response / methylated-DNA-[protein]-cysteine methyltransferase
KEGG ortholog K10778
Symbol: ada
EC: 2.1.1.63

## Genes in model organisms
* Escherichia coli K-12 MG1655: ada
* Pseudomonas aeruginosa PAO1: ada, PA3596

## Cross-references
* COG: COG2169 COG0350
* GO: 0003908

## References
* Kleibl K. Molecular mechanisms of adaptive response to alkylating agents in Escherichia coli and some remarks on O(6)-methylguanine DNA-methyltransferase in other organisms. Mutat Res 512:67-84 (2002) doi:10.1016/S1383-5742(02)00025-X
